protein-Npi-phosphohistidine---L-sorbose phosphotransferase
EC 2.7.1.206
Class: Transferases > Transferring phosphorus-containing groups > Phosphotransferases with an alcohol group as acceptor
Systematic name: protein-Npi-phospho-L-histidine:L-sorbose Npi-phosphotransferase
Also called: sorABFM (gene names); L-sorbose PTS permease; EIISor; Enzyme IISor

Reaction:
- [protein]-Npi-phospho-L-histidine + L-sorbose[side 1] = [protein]-L-histidine + L-sorbose 1-phosphate[side 2]

Reactions in KEGG:
- Protein N(pi)-phospho-L-histidine + L-Sorbose <=> Protein histidine + Sorbose 1-phosphate (R04076)

Substrates:
- [protein]-Npi-phospho-L-histidine; L-sorbose[side 1]

Products:
- [protein]-L-histidine; L-sorbose 1-phosphate[side 2]

Pathways:
- Fructose and mannose metabolism (map00051)
- Metabolic pathways (map01100)

Comment:
- This enzyme is a component (known as enzyme II) of a phosphoenolpyruvate (PEP)-dependent, sugar transporting phosphotransferase system (PTS). The system, which is found only in prokaryotes, simultaneously transports its substrate from the periplasm or extracellular space into the cytoplasm and phosphorylates it. The phosphate donor, which is shared among the different systems, is a phospho-carrier protein of low molecular mass that has been phosphorylated by EC 2.7.3.9 (phosphoenolpyruvate---protein phosphotransferase). Enzyme II, on the other hand, is specific for a particular substrate, although in some cases alternative substrates can be transported with lower efficiency. The reaction involves a successive transfer of the phosphate group to several amino acids within the enzyme before the final transfer to the substrate.

Orthologs:
- sorbose PTS system EIIB component (sorB, K02813)
- sorbose PTS system EIIA component (sorF, sorA, K02812)

History:
- EC 2.7.1.206 created 1972 as EC 2.7.1.69, part transferred 2016 to EC 2.7.1.206

References:
- Wehmeier UF et al. Molecular analysis of the phosphoenolpyruvate-dependent L-sorbose: phosphotransferase system from Klebsiella pneumoniae and of its multidomain structure. Mol Gen Genet 246:610-8 (1995) PMID:7700234
- Yebra MJ et al. Genetics of L-sorbose transport and metabolism in Lactobacillus casei. J Bacteriol 182:155-63 (2000) PMID:10613875
